MNXR160051: Very long O-antigen consisting of 100 repeat units group O:58 to lipopolysaccharide ligase

Reaction: Extracellular lipopolysaccharide group O:58 with a very long O antigen polysaccharide + undecaprenyl diphosphate = Periplasmic O antigen group O:58 polysaccharide with a very long chain length (100 repeat units) + Core oligosaccharide lipid A
Not balanced or not checked.
Compounds:
- Extracellular lipopolysaccharide group O:58 with a very long O antigen polysaccharide (MNXM1092174; biggM:LPS58_VL)
- undecaprenyl diphosphate (MNXM1364680; chebi:53042), C55H92O7P2, charge 0, SMILES CC(C)=CCCC(C)=CCCC(C)=CCCC(C)=CCCC(C)=CCCC(C)=CCCC(C)=CCCC(C)=CCCC(C)=CCCC(C)=CCCC(C)=CCOP(=O)(O)OP(=O)(O)O
- Periplasmic O antigen group O:58 polysaccharide with a very long chain length (100 repeat units) (MNXM1092382; biggM:OA58_VL)
- Core oligosaccharide lipid A (MNXM47647; biggM:colipa), C176H307N2O100P4, charge -7, SMILES CCCCCCCCCCCCCC(=O)OC(CCCCCCCCCCC)CC(=O)OC1C(NC(=O)CC(CCCCCCCCCCC)OC(=O)CCCCCCCCCCC)C(OCC2OC(OP(=O)([O-])O)C(NC(=O)CC(O)CCCCCCCCCCC)C(OC(=O)CC(O)CCCCCCCCCCC)C2O)OC(COC2(C(=O)[O-])CC(OC3(C(=O)[O-])CC(OC4(C(=O)[O-])CC(O)C(O)C(C(O)CO)O4)C(OC4OC(C)C(O)C(O)C4O)C(C(O)CO)O3)C(OC3OC(C(O)CO)C(OP(=O)([O-])O)C(OC4OC(C(O)COC5OC(C(O)CO)C(O)C(O)C5O)C(OP(=O)([O-])O)C(OC5OC(COC6OC(CO)C(O)C(O)C6O)C(O)C(OC6OC(CO)C(O)C(O)C6OC6OC(COC7OC(C(O)CO)C(O)C(O)C7O)C(O)C(O)C6O)C5O)C4O)C3O)C(C(O)CO)O2)C1OP(=O)([O-])O

The same reaction in each source database:
- BiGG OA58LVL (Very long O-antigen consisting of 100 repeat units group O:58 to lipopolysaccharide ligase): H+ + Undecaprenyl diphosphate + Extracellular lipopolysaccharide group O:58 with a very long O antigen polysaccharide = Core oligosaccharide lipid A + Periplasmic O antigen group O:58 polysaccharide with a very long chain length (100 repeat units)
